# AGPAT1
Organism: Homo sapiens
Identifier: Q99943
Protein name: 1-acyl-sn-glycerol-3-phosphate acyltransferase alpha

Regulation collected from pathway and interaction resources:
hsa-miR-122a;hsa-miR-122 targets the mRNA of AGPAT1 [miRTarBase; PMID 36674813]

Intercellular roles and location: intracellular, transmembrane, transmembrane predicted